Pnpla3 (1-acylglycerol-3-phosphate O-acyltransferase Pnpla3, Q91WW7), Mus musculus

Lipid metabolism enzyme curated in SwissLipids (SLP:000000281). Curated reactions: 4.

1. 1-(9Z-octadecenoyl)-sn-glycero-3-phosphate + (9Z)-octadecenoyl-CoA => CoA + 1,2-di-(9Z-octadecenoyl)-sn-glycero-3-phosphate (RHEA:37132)
2. hexadecanoyl-CoA + 1-(9Z-octadecenoyl)-sn-glycero-3-phosphate => 1-(9Z-octadecenoyl)-2-hexadecanoyl-sn-glycero-3-phosphate + CoA (RHEA:37144)
3. 1-(9Z-octadecenoyl)-sn-glycero-3-phosphate + (9Z,12Z)-octadecadienoyl-CoA => CoA + 1-(9Z-octadecenoyl)-2-(9Z,12Z-octadecadienoyl)-sn-glycero-3-phosphate (RHEA:37160)
4. 1-(9Z-octadecenoyl)-sn-glycero-3-phosphate + (5Z,8Z,11Z,14Z)-eicosatetraenoyl-CoA => 1-(9Z-octadecenoyl)-2-(5Z,8Z,11Z,14Z-eicosatetraenoyl)-sn-glycero-3-phosphate + CoA (RHEA:37444)